Aoc1 (MGI:MGI:1923757)
Organism: Mus musculus
Type: Gene Ontology causal activity model

Annotated activities:
- Aoc1 has primary methylamine oxidase activity [GO_REF:0000008]